MNXR179166: Tryptophan synthase

Reaction: sn-glycero-3-phospho-1D-myo-inositol + L-tryptophan + H2O = C'-(3-Indolyl)-glycerol 3-phosphate + L-serine
Not balanced or not checked.

The same reaction in each source database:
- ModelSEED rxn30202 (Tryptophan synthase; TRP5): L-Serine + C'-(3-Indolyl)-glycerol 3-phosphate = H2O + L-Tryptophan + sn-glycero-3-Phospho-1-inositol
